# DEPDC5 (DEP domain containing 5, GATOR1 subcomplex subunit)

Organism: Homo sapiens
Source: PhosphoSitePlus regulatory sites

Modified sites with a known effect (1):
- S1530 phosphorylation: QQRRRRNsTSSTNQN | domain DEPDC5_CTD | function: phosphorylation | process: carcinogenesis, induced; cell growth, induced | note: induces phosphorylation of mTORC1 substrates | PMID 31548394

Protein type: Unknown function
UniProt: O75140
